SASH1 (Homo sapiens): relations recorded in PhosphoSitePlus

SASH1 has its phosphorylation controlled by LATS1 [PMID 18212344, 19351860, 19362540, 19664994, 20393185, 21659604 and 16 more].